Organism: Leptospira interrogans serogroup Icterohaemorrhagiae serovar copenhageni (strain Fiocruz L1-130)

Member: 7-cyano-7-deazaguanine synthase, gene queC (LIC_10288), UniProt Q72VK9, EC 6.3.4.20
  7-carboxy-7-carbaguanine + NH4(+) + 2 ATP => 7-cyano-7-carbaguanine + 2 AMP + 2 diphosphate + 2 H(+) [RHEA:27982]
  7-carboxy-7-carbaguanine + ATP + H(+) => 7-carboxyadenylyl-7-carbaguanine + diphosphate [RHEA:85175]
  7-carboxyadenylyl-7-carbaguanine + NH4(+) => 7-amido-7-carbaguanine + AMP + 2 H(+) [RHEA:85179]
  7-amido-7-carbaguanine + ATP => 7-iminomethyladenylyl-7-carbaguanine + diphosphate [RHEA:85183]
  7-iminomethyladenylyl-7-carbaguanine => 7-cyano-7-carbaguanine + AMP + H(+) [RHEA:85187]
  Cofactors: Zn(2+)
  Function: Catalyzes the ATP-dependent conversion of 7-carboxy-7-deazaguanine (CDG) to 7-cyano-7-deazaguanine (preQ(0)).
  Evidence for the pathway: by sequence model

Pathway: 7-cyano-7-deazaguanine biosynthesis (purine metabolism) in Leptospira interrogans serogroup Icterohaemorrhagiae serovar copenhageni (strain Fiocruz L1-130).
